9 reactions in ModelSEED biochemistry, ordered through shared intermediates.

1. rxn00869 | butanal:NAD+ oxidoreductase (CoA-acylating) | NAD + CoA + Butanal <=> NADH + H+ + Butyryl-CoA | EC 1.2.1.10, 1.2.1.57, 1.2.1.87; dG'0 0.0 +/- 0.8 kcal/mol (eQuilibrator)
2. rxn00870 | butanal:NADP+ oxidoreductase (CoA-acylating) | NADP + CoA + Butanal <=> NADPH + H+ + Butyryl-CoA | EC 1.2.1.57; dG'0 -0.0 +/- 0.8 kcal/mol (eQuilibrator)
3. rxn01451 | (S)-3-Hydroxybutanoyl-CoA:NAD+ oxidoreductase | NAD + (S)-3-Hydroxybutyryl-CoA <=> NADH + H+ + Acetoacetyl-CoA | EC 1.1.1.211, 1.1.1.35; dG'0 2.1 +/- 1.7 kcal/mol (openTECR)
4. rxn00178 | Acetyl-CoA:acetyl-CoA C-acetyltransferase | 2 Acetyl-CoA <=> CoA + Acetoacetyl-CoA | EC 2.3.1.9; dG'0 5.7 +/- 0.6 kcal/mol (openTECR)
5. rxn02167 | (S)-3-Hydroxybutanoyl-CoA hydro-lyase | (S)-3-Hydroxybutyryl-CoA <=> H2O + Crotonyl-CoA | EC 4.2.1.-, 4.2.1.17, 4.2.1.55; dG'0 0.8 +/- 0.3 kcal/mol (openTECR)
6. rxn00868 | Butanoyl-CoA:(acceptor) 2,3-oxidoreductase | NADH + H+ + Crotonyl-CoA => NAD + Butyryl-CoA | EC 1.3.1.44, 1.3.8.1; dG'0 -13.7 +/- 0.7 kcal/mol (eQuilibrator)
7. rxn02527 | R03544 | NADH + H+ + Butanal <=> NAD + n-Butanol | EC 1.1.1.-; dG'0 -3.7 +/- 0.0 kcal/mol (openTECR)
8. rxn19244 | butanal:NAD(P)+ oxidoreductase (CoA-acylating) | CoA + Butanal + NAD-P-OR-NOP <=> H+ + Butyryl-CoA + NADH-P-OR-NOP | EC 1.2.1.57
9. rxn43338 | unnamed reaction | CoA => 2 Acetyl-CoA

These steps belong to the MetaCyc pathway pyruvate fermentation to butanol II (engineered).
Classes: Pyruvate Fermentation to Butanol; Fermentation of Pyruvate; Fermentation to Alcohols; ; Generation of Precursor Metabolite and Energy
Contained in: 1-butanol autotrophic biosynthesis (engineered)